TLN1: innate immunity interactions
Curated in InnateDB. Organism: Homo sapiens.

ITGB5 interacts with TLN1 (physical association). anti bait coimmunoprecipitation, smooth muscle cell, aorta smooth muscle cell line, PMID 22025551
TLN1 interacts with PRDM1 (physical association; TLN1 dna). chromatin immunoprecipitation assay, B cell, plasmacytoma cell line, PMID 20421211; electrophoretic mobility supershift assay, fibroblast, kidney, PMID 20421211
TLN1 interacts with Stat3 (physical association). pull down, epithelial cell, embryonic kidney cell line, PMID 24013128